Reaction: L-Methionine <-> L-Methionine (SABIO-RK)

Homo sapiens: enzyme, SLC3A2 (P08195), asur4 (O13020). Source: Amino-acid transport by heterodimers of 4F2hc/CD98 and members of a permease family (PMID 9751058).
  - L-Methionine => L-Methionine; recombinant; pH 7.4, 22 °C; concentration(L-Methionine) 0.0001 M, Km(L-Methionine) 0.00069 M
Homo sapiens: enzyme, SLC7A5 (Q01650), SLC3A2 (P08195). Source: Human L-type amino acid transporter 1 (LAT1): characterization of function and expression in tumor cell lines (PMID 11557028).
  - L-Methionine => L-Methionine; tissue teratocarcinoma cell; rate law Michaelis-Menten; recombinant; pH 7.4; Km(L-Methionine) 2.02e-05 M, concentration(L-Methionine) 1e-06 to 0.0003 M
Rattus norvegicus:
  - L-Methionine => L-Methionine; rate law Michaelis-Menten; recombinant; pH 7.4; concentration(L-Methionine) 3e-06 to 0.003 M, Km(L-Methionine) 0.000204 M